RECON1: CYP Metabolism
Organism: Homo sapiens
15 reactions and 16 genes.

1. 4-Nitrophenol Sulfotransferase
   4-Nitrophenol + 3'-Phosphoadenylyl sulfate => 4-Nitrophenyl sulfate + H+ + Adenosine 3',5'-bisphosphate  (cytosol)
   Genes: SULT1A3 or SULT1A1 or SULT1A1 or SULT1A1 or SULT1A3 or SULT1A1 or SULT1A2 or SULT1A1 or SULT1A3 or SULT1A2

2. Fatty acid omega-hydroxylase
   Dodecanoate (n-C12:0) + H+ + NADPH + O2 => H2O + NADP+ + Omega hydroxy dodecanoate (n-C12:0)  (cytosol)
   Genes: CYP4A11

3. Fatty acid omega-hydroxylase
   H+ + NADPH + O2 + Tetradecanoate (n-C14:0) => H2O + NADP+ + Omega hydroxy tetradecanoate (n-C14:0)  (cytosol)
   Genes: CYP4A11

4. Fatty acid omega-hydroxylase, EC 1.14.13.
   H+ + Hexadecanoate (n-C16:0) + NADPH + O2 => H2O + NADP+ + Omega hydroxy hexadecanoate (n-C16:0)  (cytosol)
   Genes: CYP4A11

5. Cytochrome P450 2A6
   Coumarin; 2H-1-Benzopyran-2-one + H+ + NADPH + O2 => H2O + Umbelliferone; 7-Hydroxy-2H-1-Benzopyran-2-one + NADP+  (cytosol)
   Genes: CYP2A6 or CYP2A13

6. Cytochrome P450 2C18
   Antipyrene c + H+ + NADPH + 0.5 O2 => Dmantipyrine c + Methanol + NADP+  (cytosol)
   Genes: CYP2C18

7. Cytochrome P450 2C19
   H+ + NADPH + O2 + Omeprazole c => 5homeprazole c + H2O + NADP+  (cytosol)
   Genes: CYP2C19

8. Cytochrome P450 2C8
   H+ + NADPH + O2 + Paclitaxel => H2O + Hydroxylated taxol + NADP+  (cytosol)
   Genes: CYP2C8 or CYP2C8

9. Cytochrome P450 2C9
   H+ + NADPH + O2 + Tolbutamide c => 4mtolbutamide c + H2O + NADP+  (cytosol)
   Genes: CYP2C9

10. Cytochrome P450 2D6
   Debrisoquine c + H+ + NADPH + O2 => 4hdebrisoquine c + H2O + NADP+  (cytosol)
   Genes: CYP2D6

11. Cytochrome P450 2E1
   4-Nitrophenol + H+ + NADPH + O2 => 2,4 dihydroxy nitrophenol + H2O + NADP+  (cytosol)
   Genes: CYP2E1

12. Cytochrome P450 2F1
   H+ + NADPH + Naphthalene + O2 => H2O + NADP+ + Naphthalene epoxide  (cytosol)
   Genes: CYP2F1

13. Cytochrome P450 3A4
   H+ + NADPH + Nifedipine c + O2 => H2O + Hnifedipine c + NADP+  (cytosol)
   Genes: CYP3A4

14. Cytochrome P450 3A5
   Aflatoxin c + H+ + NADPH + O2 => 8,9 epxoy aflatoxin B1 + H2O + NADP+  (cytosol)
   Genes: CYP3A5

15. Cytochrome p450 4F12/4F2
   Ebastine c + H+ + NADPH + O2 => Hydroxylated ebastine + H2O + NADP+  (endoplasmic reticulum)
   Genes: CYP4F12